dihydrexidine
Aedes aegypti, Comparative Toxicogenomics Database, MeSH C061532

Dihydrexidine results in increased activity of protein:
- DOP1, DOP1R2 (PMID 22292096)
